MNXR189429: L-Thyroxine iodohydrolase (reducing)

Reaction: 3,3',5-triiodo-L-thyronine + iodide + A = AH2 + L-thyroxine
Not balanced or not checked.
Compounds:
- 3,3',5-triiodo-L-thyronine (MNXM1013; chebi:533015), C15H12I3NO4, charge 0, SMILES [NH3+][C@@H](CC1=CC(I)=C(OC2=CC=C(O)C(I)=C2)C(I)=C1)C(=O)[O-]
- iodide (MNXM1371248; chebi:16382), I, charge -1, SMILES [I-]
- A (MNXM35; chebi:13193), H4*, charge 0, SMILES [H][*]([H])([H])[H]
- AH2 (MNXM1102421; seedM:cpd11610)
- L-thyroxine (MNXM726865; chebi:58448), C15H11I4NO4, charge 0, SMILES [NH3+][C@@H](CC1=CC(I)=C(OC2=CC(I)=C(O)C(I)=C2)C(I)=C1)C(=O)[O-]
EC numbers: 1.97.1.10 (Transferred entry: 1.21.99.4)

The same reaction in each source database:
- ModelSEED rxn06466 (L-Thyroxine iodohydrolase (reducing); R03734): T4 + AH2 = H+ + I- + T3 + A
